PPA2 (Homo sapiens): relations recorded in Comparative Toxicogenomics Database
This database curates links between chemicals and genes. Its gene-to-gene pairs are inferred by rule, often only because both genes are linked to the same chemical, so the cited papers may not show a direct effect.

PPA2 has its expression controlled by FGF2 [PMID 37664457]; TP53 [PMID 15016801].
PPA2 has its state changed by OGA.
PPA2 is affected by 17beta-estradiol [PMID 23019147]; 2-methylcholine [PMID 21179406]; 5-fluorouracil; CGP 52608 [PMID 28238834]; N-methyl-4-phenylpyridinium [PMID 24810058]; Resveratrol [PMID 23557933]; Zinc deficiency [PMID 15984569]; all-trans-retinoic acid [PMID 33167477]; aristolochic acid A [PMID 33212167]; benzo[a]pyrene [PMID 20498004, 22228805, 27901495]; bisphenol A [PMID 37567409]; cisplatin [PMID 27594783]; copper(II) sulfate [PMID 19549813]; crocidolite asbestos [PMID 29279043, 29523930]; cyclosporin A [PMID 20106945, 25562108]; dicrotophos [PMID 28302478]; diethylstilbestrol [PMID 36621641]; doxorubicin [PMID 29803840]; enzyme inhibitor [PMID 23301498]; ethyl methanesulfonate [PMID 23649840]; formaldehyde [PMID 23649840]; hydrogen peroxide [PMID 21179406]; ivermectin [PMID 32959892]; lipopolysaccharide [PMID 31059760]; methyl methanesulfonate [PMID 23649840].
PPA2 is affected by methylmercury chloride [PMID 28001369]; methylparaben [PMID 31745603]; paracetamol [PMID 25704631, 29067470, 31059760, 33387578]; perfluorooctanoic acid [PMID 26879310]; quercetin [PMID 21632981]; urethane [PMID 28818685]; valproic acid [PMID 23179753, 24935251, 28001369, 29154799]; vorinostat [PMID 27188386].
PPA2 is in a complex with RORA.